Trans-omic analysis reveals opposite metabolic dysregulation between feeding and fasting in liver associated with obesity
Trans-omic analysis reveals opposite metabolic dysregulation between feeding and fasting in liver associated with obesity. Yunfan Bai, et al. iScience. 2024 Mar 15;27(3). PMC10960062, F7

Comparison of TCA cycle between ad libitum feeding and 16 h fasting(A) Metabolic reactions, molecules, and regulations in TCA cycle (mmu00020) extracted from the differential regulatory trans-omic network at ad libitum feeding (top left) and 16 h fasting (bottom left), and the numbers of differentially expressed molecules (nodes) and differential regulations (edges) in TCA cycle at ad libitum feeding (top right) and 16 h fasting (bottom right).34 Other descriptions are the same as Figure 6B.(B) Summary of the opposite changes in the metabolites and allosteric regulations between ad libitum feeding (left) and 16 h fasting (right).34 Metabolic pathway names related to metabolites are in parentheses. Arrow, allosteric regulation. Yellow area, the metabolic pathways regulated by allosteric regulators. See also Figures S12–S18.Red, increased molecules or activating regulations in ob/ob mice; blue, decreased molecules or inhibiting regulations in ob/ob mice; magenta, both activated and inhibited metabolic reactions in ob/ob mice; gray, unchanged molecules between WT and ob/ob mice

Automatic matches of the figure's words to Homo sapiens gene names (unchecked): MICE, CEBPA, HNF4A, EP300, BRD4, FOXA1, CEBPB, NR3C1, RAD21, TAF3, PPARG, NR1D1, TF, SDHA, SUCLG2, ACLY, DHTKD1, ACO2, CS, PCK2, IDH2, MDH1, MDH2, ACO1, GABPA, ONECUT1, CLOCK, CREB1, PBRM1, CREBBP, RORA, GPS2, HSF1, TBP, NCOA2, IDH3G
